# polyol transport system permease protein
KEGG ortholog K10229
Symbol: smoG, mtlG, mscG

Pathways:
* ABC transporters (map02010)

Functional classification:
* KEGG Orthology (KO) > Brite Hierarchies > Protein families: signaling and cellular processes > Transporters
* Transporters > ABC transporters, prokaryotic type > Saccharide, polyol, and lipid transporters > Putative sorbitol/mannitol transporter

Genes in model organisms:
* Pseudomonas aeruginosa PAO1: PA2340

Cross-references:
* COG: COG0395
* TC: 3.A.1.1.5 3.A.1.1.49

References:
* Schneider E. ABC transporters catalyzing carbohydrate uptake. Res Microbiol 152:303-10 (2001) doi:10.1016/S0923-2508(01)01201-3
* Stein MA et al. Cloning, nucleotide sequence, and overexpression of smoS, a component of a novel operon encoding an ABC transporter and polyol dehydrogenases of Rhodobacter sphaeroides Si4. J Bacteriol 179:6335-40 (1997) PMID:9335280
* Ortjohann M and Schonheit P. Sugar alcohol degradation in Archaea: uptake and degradation of mannitol and sorbitol in Haloarcula hispanica. Extremophiles 28:48 (2024) doi:10.1007/s00792-024-01365-z
